thromboxane B2(in) + ATP + H2O = thromboxane B2(out) + ADP + phosphate + H(+)
Rhea reaction RHEA:87123

Participants:
- thromboxane B2 [thromboxane B2(1−)] (inside): CHEBI:90696; formula C20H33O6, charge -1; SMILES CCCCC[C@H](O)/C=C/[C@H]1OC(O)C[C@H](O)[C@@H]1C/C=C\CCCC(=O)[O-]
- ATP [ATP(4−)]: CHEBI:30616; formula C10H12N5O13P3, charge -4; SMILES Nc1ncnc2c1ncn2[C@@H]1O[C@H](COP(=O)([O-])OP(=O)([O-])OP(=O)([O-])[O-])[C@@H](O)[C@H]1O
- H2O [water]: CHEBI:15377; formula H2O, charge 0; SMILES O
- thromboxane B2 [thromboxane B2(1−)] (outside): CHEBI:90696; formula C20H33O6, charge -1; SMILES CCCCC[C@H](O)/C=C/[C@H]1OC(O)C[C@H](O)[C@@H]1C/C=C\CCCC(=O)[O-]
- ADP [ADP(3−)]: CHEBI:456216; formula C10H12N5O10P2, charge -3; SMILES Nc1ncnc2c1ncn2[C@@H]1O[C@H](COP(=O)([O-])OP(=O)([O-])[O-])[C@@H](O)[C@H]1O
- phosphate [hydrogenphosphate]: CHEBI:43474; formula HO4P, charge -2; SMILES O=P([O-])([O-])O
- H(+) [hydron]: CHEBI:15378; formula H, charge 1; SMILES [H+]
Reaction SMILES (left to right): CCCCC[C@H](O)/C=C/[C@H]1OC(O)C[C@H](O)[C@@H]1C/C=C\CCCC(=O)[O-].NC1=NC=NC2=C1N=CN2[C@@H]1O[C@H](COP(=O)([O-])OP(=O)([O-])OP(=O)([O-])[O-])[C@@H](O)[C@H]1O.[H]O[H]>>CCCCC[C@H](O)/C=C/[C@H]1OC(O)C[C@H](O)[C@@H]1C/C=C\CCCC(=O)[O-].NC1=NC=NC2=C1N=CN2[C@@H]1O[C@H](COP(=O)([O-])OP(=O)([O-])[O-])[C@@H](O)[C@H]1O.O=P([O-])([O-])O.[H+]
Status: approved, transport across a membrane, chemically balanced.

Literature: PMID:25275481, PMID:16280858
